fumonisin B1 esterase
EC 3.1.1.87
Class: Hydrolases > Acting on ester bonds > Carboxylic-ester hydrolases
Systematic name: fumonisin B1 acylhydrolase
Also called: fumD (gene name)

Reaction
- fumonisin B1 + 2 H2O = aminopentol + 2 propane-1,2,3-tricarboxylate

Reactions in KEGG
- Fumonisin B1 + 2 H2O <=> Aminopentol + 2 Propane-1,2,3-tricarboxylate (R09674)

Substrates
- fumonisin B1; H2O

Products
- aminopentol; propane-1,2,3-tricarboxylate

Comment
- The enzyme is involved in degradation of fumonisin B1 [1].

Orthologs
- fumonisin B1 esterase (fumD, K21018)

History
- EC 3.1.1.87 created 2011

References
- Heinl S et al. Degradation of fumonisin B1 by the consecutive action of two bacterial enzymes. J Biotechnol 145:120-9 (2010) PMID:19922747
